# IscR regulon

Organism: Shewanella denitrificans OS217
Source: RegPrecise 3
Regulator type: Transcription factor
Regulation mode: repressor
Size: 9 genes in 3 operons
Method: comparative genomics reconstruction; positions are relative to the first gene's start codon

Regulated operons:
Operon nfuA
  Site: GTATCTTACTAAATTACTCAGGTAT at -46 (score 5.4)
  nfuA (Sden_3528): NfuA Fe-S protein maturation
Operon erpA
  Site: ATACTTGAACAAAATAGTCAGGTAA at -62 (score 5.8)
  erpA (Sden_2815): ErpA, essential respiratory protein A / probable iron binding protein from the HesB_IscA_SufA family
Operon iscR-iscS-iscU-iscA-hscB-hscA-fdx
  Sites: ATACTTGAGTAAAACACTAGGTTTA at -88 (score 5.1); ATACTTGACTAAATTACTCGGGTAT at -63 (score 6.4)
  iscR (Sden_1457): Iron-sulfur cluster regulator IscR
  iscS (Sden_1458): Cysteine desulfurase (EC 2.8.1.7), IscS subfamily
  iscU (Sden_1459): Iron-sulfur cluster assembly scaffold protein IscU
  iscA (Sden_1460): Iron binding protein IscA for iron-sulfur cluster assembly
  hscB (Sden_1461): Chaperone protein HscB
  hscA (Sden_1462): Chaperone protein HscA
  fdx (Sden_1463): ferredoxin, 2Fe-2S type, ISC system

Biological process: Iron-sulfur cluster biogenesis
Effector: Iron-sulfur cluster redox state
Regulator family: Rrf2
Regulator locus tag: Sden_1457
Regulog: IscR - Shewanellaceae
